Curated chemical-gene interactions, Comparative Toxicogenomics Database
Organism: Mus musculus

The compound results in increased expression of mRNA:
- Abcd3, Acly, Acss2, Adgrb2, Adh4, Agk, Arhgef16, Arsg, Atl1, Casp14, Ccnb1, Cdh17, Cenpe, Chrna4, Cirbp, Col15a1, Dusp8, Eepd1, Fbxo41, Fdps, Folr1, Gbp9, Gmppb, Gnb5, Gpa33, Gpam, Gramd1c, Hoxc8, Hsd3b5, Ihh, Ikbke, Il36a, Insig1, Kel, Klhl31, Krtap6-1, Lce1c, Lce1g, Lce3c, Lrtm1, Mapk8ip2, Mcf2l, Me1, Meis1, Mid1ip1, Mpdz, Mvd, Nefl, Niban2, Olfml2b, Or5ac24, Or5b99, Pcsk9, Plch2, Pnliprp2, Pole2, Prok1, Psat1, Raet1d, Rftn1, Rpl39l, S100a10, Serpina12, Shisa2, Slc36a2, Smim3, Spon2, Srebf1, Traf2, Tsc22d1, Ttc23, Ust, Vangl2, Veph1, Ypel1 (PMID 18579281)
- Acaca, Fasn, Hspa5 (PMID 31445928)
- Mlxipl, Mycn (PMID 37061008)

The compound results in decreased expression of mRNA:
- Acer2, Alpi, Angptl4, Bsg, Ca11, Cyp3a13, Dkk3, Far1, Fkbp5, G0s2, Gde1, Got1, Gpr85, Hmox1, Hspb8, Hsph1, Il1r1, Impact, Lpar4, Lrrc49, Map3k5, Med1, Mt1, Mt4, Nip7, Pck1, Pfkp, Pkd1l2, Plin4, Ppp1r3g, Ptp4a1, Retreg1, S100a9, Saa1, Slc39a14, Socs3, Sorbs3, St3gal5, Tacc2, Tango2, Tbc1d8, Tom1l2, Trp53inp1, Vamp1, Wbp1l, Zhx3 (PMID 18579281)
- Ifng, Il18, Il1b, Il6 (PMID 34717031)

The compound results in increased expression of protein:
- Cd40, Cd48, Dcn, Gstm1, Igf1, Postn (PMID 36892438)
- Acaca, Fasn, Gpt (PMID 31445928)

The compound metabolite results in increased expression of mRNA:
- Acly, Cpt1a, Gsk3b, Pck1, Slc2a4 (PMID 26962056)

The compound results in decreased expression of protein:
- Fcgr2b, Igfbp3 (PMID 36892438)
- Hmox1, Sod3 (PMID 34717031)

The compound metabolite results in increased phosphorylation of protein:
- Akt1, Mtor (PMID 26962056)

The compound results in increased expression of protein modified form:
- Casp1 (PMID 34717031)

Interactions in context:
- [the compound co-treated with Dietary Fats co-treated with Dietary Carbohydrates] results in decreased expression of ACOX1 mRNA (PMID 37061008)
- the compound results in increased expression of and results in increased phosphorylation of AKT1 protein (PMID 36892438)
- [Dietary Fats co-treated with the compound] results in increased secretion of CCL2 protein (PMID 31774537)
- [the compound co-treated with lipopolysaccharide, Escherichia coli O111 B4] results in increased expression of CCL2 mRNA (PMID 34717031)
- [Dietary Fats co-treated with the compound] results in increased secretion of CCL3 protein (PMID 31774537)
- [Dietary Fats co-treated with the compound] affects the expression of CCN3 protein (PMID 36892438)
- [Dietary Fats co-treated with the compound] results in increased expression of CPT1A protein (PMID 36892438)
- [Dietary Fats co-treated with the compound] affects the expression of CST3 protein (PMID 36892438)
- [Dietary Fats co-treated with the compound] results in increased secretion of CXCL10 protein (PMID 31774537)
- [Dietary Fats co-treated with the compound] results in increased secretion of CXCL2 protein (PMID 31774537)
- [the compound co-treated with Dietary Fats co-treated with Dietary Carbohydrates] results in increased activity of GOT1 protein (PMID 37061008)
- [the compound co-treated with Dietary Fats co-treated with Dietary Carbohydrates] results in increased activity of GPT protein (PMID 37061008)
- the compound results in increased expression of and results in increased phosphorylation of GSK3B protein (PMID 36892438)
- [Dietary Fats co-treated with the compound] results in increased secretion of IFNG protein (PMID 31774537)
- [Dietary Fats co-treated with the compound] affects the expression of IGFBP3 protein (PMID 36892438)
- the compound metabolite promotes the reaction [Lipopolysaccharides results in increased expression of IL10 mRNA] (PMID 26962056)
- the compound metabolite promotes the reaction [Lipopolysaccharides results in increased expression of IL1B mRNA] (PMID 26962056)
- the compound metabolite promotes the reaction [Lipopolysaccharides results in increased expression of IL6 mRNA] (PMID 26962056)
- KRAS gene polymorphism results in increased susceptibility to the compound (PMID 12807761)
- [the compound co-treated with Dietary Fats co-treated with Dietary Carbohydrates] results in decreased expression of LARP1 mRNA (PMID 37061008)
- [the compound co-treated with Dietary Fats co-treated with Dietary Carbohydrates] results in increased expression of MKI67 protein (PMID 37061008)
- [the compound co-treated with Dietary Fats co-treated with Dietary Carbohydrates] results in increased expression of MLXIPL mRNA (PMID 37061008)
- [the compound co-treated with Dietary Fats co-treated with Dietary Carbohydrates] results in increased expression of MYCN mRNA (PMID 37061008)
- the compound metabolite promotes the reaction [Lipopolysaccharides results in increased expression of NOS2 mRNA] (PMID 26962056)
- [the compound co-treated with Dietary Fats co-treated with Dietary Carbohydrates] results in increased expression of PCNA protein (PMID 37061008)
- PTHLH gene polymorphism results in increased susceptibility to the compound (PMID 12807761)
- the compound metabolite promotes the reaction [Lipopolysaccharides results in increased expression of SERPINE2 mRNA] (PMID 26962056)
- [Dietary Fats co-treated with the compound] results in increased expression of TNF mRNA (PMID 31774537)
- [Dietary Fats co-treated with the compound] results in increased secretion of TNF protein (PMID 31774537)
- the compound metabolite inhibits the reaction [Lipopolysaccharides results in increased expression of VEGFA mRNA] (PMID 26962056)

Effects on cell and tissue processes:
- the compound results in increased cholesterol biosynthetic process, in Liver (PMID 31445928)
- the compound results in decreased glutathione biosynthetic process, in Liver (PMID 31445928)
- the compound results in increased glutathione metabolic process, in Liver (PMID 34717031)
- [the compound results in increased glutathione metabolic process] which results in decreased abundance of Glutathione, in Liver (PMID 34717031)
- the compound results in decreased hematopoietic stem cell homeostasis, in Blood, Hematopoietic Stem Cells (PMID 34717031)
- the compound metabolite promotes the reaction [Lipopolysaccharides results in increased inflammatory response], in Liver (PMID 26962056)
- the compound results in increased lipid catabolic process, in Liver (PMID 31445928)
- [the compound results in increased lipid catabolic process] which results in increased abundance of Malondialdehyde, in Liver (PMID 31445928)
- the compound results in increased lipid droplet formation, in Liver, Hepatocytes (PMID 31445928)
- the compound results in decreased macrophage homeostasis, in Lung, Parenchymal Tissue, Macrophages (PMID 34717031)
- [the compound co-treated with Dietary Fats co-treated with Dietary Carbohydrates] results in increased positive regulation of cell population proliferation, in Liver (PMID 37061008)
- the compound promotes the reaction [[Dietary Fats co-treated with Dietary Carbohydrates] results in increased positive regulation of connective tissue replacement involved in inflammatory response wound healing], in Liver (PMID 37061008)
- [Dietary Fats co-treated with the compound] results in increased positive regulation of cytokine production involved in inflammatory response, in Liver (PMID 31774537)
- the compound affects the reaction [Dietary Fats affects regulation of gene expression], in Pancreas (PMID 36892438)
- [the compound co-treated with Dietary Fats co-treated with Dietary Carbohydrates] affects RNA methylation, in Liver (PMID 37061008)
- the compound promotes the reaction [lipopolysaccharide, Escherichia coli O111 B4 results in decreased T cell homeostasis], in Blood, Natural Killer T-Cells (PMID 34717031)
- the compound results in increased triglyceride biosynthetic process, in Liver (PMID 31445928)

Compound: Vinyl Chloride (MeSH D014752)
